RHEA:13525: camphor 5-monooxygenase

Enzyme classification: EC 1.14.15.1, camphor 5-monooxygenase
Equation: 2 reduced [2Fe-2S]-[putidaredoxin] + (1R,4R)-camphor + O2 + 2 H(+) = (1R,4R,5R)-5-hydroxycamphor + 2 oxidized [2Fe-2S]-[putidaredoxin] + H2O
Left side:
- 2 x reduced [2Fe-2S]-[putidaredoxin]: GENERIC:14158; reactive part [2Fe-2S](1+) (CHEBI:33738)
- 2 x H(+) [hydron]: CHEBI:15378; formula H, charge 1; SMILES [H+]
- (1R,4R)-camphor [(R)-camphor]: CHEBI:15396; formula C10H16O, charge 0; SMILES CC1(C)[C@@H]2CC[C@@]1(C)C(=O)C2
- O2 [dioxygen]: CHEBI:15379; formula O2, charge 0; SMILES O=O
Right side:
- (1R,4R,5R)-5-hydroxycamphor [(+)-exo-5-hydroxycamphor]: CHEBI:15398; formula C10H16O2, charge 0; SMILES CC1(C)[C@H]2CC(=O)[C@]1(C)C[C@H]2O
- H2O [water]: CHEBI:15377; formula H2O, charge 0; SMILES O
- 2 x oxidized [2Fe-2S]-[putidaredoxin]: GENERIC:14157; reactive part [2Fe-2S](2+) (CHEBI:33737)
Reaction SMILES (left to right): S1[Fe]S[Fe+]1.S1[Fe]S[Fe+]1.CC1(C)[C@@H]2CC[C@@]1(C)C(=O)C2.O=O.[H+].[H+]>>[H][C@]12CC(=O)[C@](C)(C[C@H]1O)C2(C)C.S1[Fe+]S[Fe+]1.S1[Fe+]S[Fe+]1.[H]O[H]
Status: approved, chemically balanced.
Gene Ontology function: GO:0018683 camphor 5-monooxygenase activity
Cross-references: MetaCyc R541-RXN; KEGG R03818

Enzymes curated in Swiss-Prot (1 proteins, 1 organisms):
- Pseudomonas putida (Arthrobacter siderocapsulatus): camC, Camphor 5-monooxygenase (P00183)

Literature: PMID:4378858, PMID:4341491
